# Leridistim (USAN/INN)
KEGG drug D04695

## Properties
- Formula: C1550H2463N425O462S12
- Exact mass: 34806.8949
- Mol weight: 34828.52
- Type: Peptide
- Sequence: ANCSNMIDEI ITHLKQPPLP LLDFNNLNGE DQDILMDNNL RRPNLEAFNR AVKSLQNASA IESILKNLLP CLPLATAAPT RHPIHIKDGD WNEFRRKLTF YLKTLENAQA QQYVEGGGGS PGEPSGPIST INPSPPSKES HKSPNMATPL GPASSLPQSF LLKSLEQVRK IQGDGAALQE KLCATYKLCH PEELVLLGHS LGIPWAPLSS CPSQALQLAG CLSQLHSGLF LYQGLLQALE GISPELGPTL DTLQLDVADF ATTIWQQMEE LGMAPALQPT QGAMPAFASA FQRRAGGVLV ASHLQSFLEV SYRVLRHLAQ P

## Efficacy
- Antineutropenic, Antithrombocytopenia

## Targets
- CSF3R (GCSFR, CD114)
- IL3RA (CD123)

## Pathways of the targets
- Cytokine-cytokine receptor interaction (hsa04060)
- JAK-STAT signaling pathway (hsa04630)
- Hematopoietic cell lineage (hsa04640)

## Class
- Immunological agent
- DG01753  Colony stimulating factor

## Classification
- Drug groups > Immunological agent > DG01753  Colony stimulating factor
- Target-based classification of drugs > Cytokines and receptors > Cytokine receptors > Interleukin receptors > IL3RA (CD123)
- Target-based classification of drugs > Cytokines and receptors > Cytokine receptors > CSF and other factor receptors > CSF3R (GCSFR, CD114)

## Comment
- Treatment of chemotherapy-induced neutropenia and thrombocytopenia (multifunctional agonist that activates both interleukin-3 and G-CSF receptors)

## Cross-references
- CAS: 193700-51-5
- PubChem: 47206528
